Regulator: ZNF205 (zinc finger protein 205)
Species: Homo sapiens
Database: CollecTRI2
Regulator class: DNA-binding transcription factor
Content: signed links from curated resources and from text mining of abstracts (ExTRI2); counts in brackets are statements of an increase or a decrease

Repressed targets (3):
- MLPH (melanophilin): ExTRI2 (0 up, 2 down); PMID 24380054
- MPV17 (mitochondrial inner membrane protein MPV17): GOA; PMID 20231359
- MPV17L (MPV17 mitochondrial inner membrane protein like): ExTRI2, NTNU Curated (0 up, 3 down); PMID 22306510, 24380054, 20231359
